Organism: Homo sapiens
EC: 5.6.2.4
Specific function: ATP-dependent 3'-5' DNA helicase, component of the core-TFIIH basal transcription factor, involved in nucleotide excision repair (NER) of DNA and, when complexed to CAK, in RNA transcription by RNA polymerase II. Acts by opening DNA either around the RNA transcription start site or the DNA damage.

Pathways
Basal transcription factors (map03022); Nucleotide excision repair (map03420)

Associated metabolites
Adenosine triphosphate; Water; ADP; Phosphate

Gene Ontology
Biological process: hair cell differentiation; UV protection; transcription initiation from RNA polymerase II promoter; 7-methylguanosine mRNA capping; positive regulation of transcription from RNA polymerase II promoter; cell cycle checkpoint; positive regulation of viral transcription; transcription elongation from RNA polymerase II promoter; protein localization; transcription-coupled nucleotide-excision repair; response to UV; DNA topological change; response to oxidative stress; virus-host interaction; viral reproduction; nucleotide-excision repair, DNA damage removal; nucleotide-excision repair, DNA duplex unwinding; response to hypoxia; transcription initiation from RNA polymerase I promoter; induction of apoptosis; transcription elongation from RNA polymerase I promoter; termination of RNA polymerase I transcription; nucleotide-excision repair, DNA incision
Cellular component: holo TFIIH complex; SSL2-core TFIIH complex
Molecular function: ATP binding; GTP binding; RNA polymerase II carboxy-terminal domain kinase activity; dATP binding; 3'-5' DNA helicase activity; peptide binding; ATPase activity; ATP-dependent DNA helicase activity; transcription factor binding; damaged DNA binding

Protein: TFIIH basal transcription factor complex helicase XPB subunit (gene ERCC3, UniProt P19447, HMDBP11733, locus 2q21); also called Basic transcription factor 2 89 kDa subunit, DNA excision repair protein ERCC-3, DNA repair protein complementing XP-B cells, TFIIH basal transcription factor complex 89 kDa subunit, Xeroderma pigmentosum group B-complementing protein, BTF2 p89, TFIIH 89 kDa subunit, TFIIH p89